ZC3H15: pathway-derived functional interactions
Reactome functional interaction network. Organism: Homo sapiens.

- ZC3H15 is acted on by [catalysis] JMJD7.
- ZC3H15 is functionally linked, without direction, to [same complex] DRG1.